benzoyl-CoA reductase subunit B
KEGG ortholog K04113
Symbol: bcrB, badE
EC: 1.3.7.8

Reactions catalysed:
* Benzoyl-CoA + Reduced ferredoxin + 2 ATP + 2 H2O <=> Cyclohexa-1,5-diene-1-carbonyl-CoA + Oxidized ferredoxin + 2 Orthophosphate + 2 ADP (R02451)

Pathways:
* Benzoate degradation (map00362)
* Metabolic pathways (map01100)
* Microbial metabolism in diverse environments (map01120)
* Degradation of aromatic compounds (map01220)

Modules:
* Benzoyl-CoA degradation, benzoyl-CoA => 3-hydroxypimeloyl-CoA (M00541)

Functional classification:
* Enzymes > 1. Oxidoreductases > 1.3  Acting on the CH-CH group of donors > 1.3.7  With an iron-sulfur protein as acceptor > 1.3.7.8  benzoyl-CoA reductase

Cross-references:
* GO: 0018522

References:
* Boll M and Fuchs G. Benzoyl-coenzyme A reductase (dearomatizing), a key enzyme of anaerobic aromatic metabolism. ATP dependence of the reaction, purification and some properties of the enzyme from Thauera aromatica strain K172. Eur J Biochem 234:921-33 (1995) PMID:8575453
* Breese K et al. Genes coding for the benzoyl-CoA pathway of anaerobic aromatic metabolism in the bacterium Thauera aromatica. Eur J Biochem 256:148-54 (1998) PMID:9746358
